Possible Homo sapiens genes, matched automatically to the figure's text: MAP2K7, MAP2K1, MAP2K2, EPHB2, MAPK1, MAPK3, PARP1, COL11A2, PARP2, PARP3, PARP4, PARP6, PARP8, PARP9, PARP10, PARP11, PARP12, PARP14, PARP15, PARP16, TNKS, TNKS2, TIPARP

Caption: The schematic diagram depicts our conclusions that increased TUDCA levels predict unfavorable PFS and OS in pancreatic cancer and promote gemcitabine resistance by inhibiting gemcitabine-induced apoptosis via the MEK/ERK signaling pathway
Paper: The bile acid TUDCA promotes chemoresistance and predicts survival through MAPK signaling in pancreatic ductal adenocarcinoma. Yanling Wang, et al. Cell Mol Life Sci. 2026 Dec;83(1). PMC13247006, F8
Pathway figure: Bile acid TUDCA promotes chemoresistance and predicts survival through MAPK signaling in pancreatic ductal adenocarcinoma
